Organism: Clostridium tetani (strain Massachusetts / E88)

Member: Lipoprotein signal peptidase, gene lspA (CTC_01615), UniProt Q894D4, EC 3.4.23.36
  Release of signal peptides from bacterial membrane prolipoproteins. Hydrolyzes -Xaa-Yaa-Zaa-|-(S,diacylglyceryl)Cys-, in which Xaa is hydrophobic (preferably Leu), and Yaa (Ala or Ser) and Zaa (Gly or Ala) have small, neutral side chains.
  Location: Cell membrane; Multi-pass membrane protein
  Function: This protein specifically catalyzes the removal of signal peptides from prolipoproteins.
  Evidence for the pathway: by sequence model

Pathway: lipoprotein biosynthesis (signal peptide cleavage) (protein modification) in Clostridium tetani (strain Massachusetts / E88).
